MYB83 regulon
Arabidopsis thaliana, AGRIS AtRegNet

Regulator gene: AT3G08500, myb domain protein 83

Activated targets (27):
- 4CL3 (AT1G65060), 4-coumarate:CoA ligase 3: direct, Zhong et al. 2012, PMID 22197883
- AT1G66810, Zinc finger C-x8-C-x5-C-x3-H type family protein: direct, Zhong et al. 2012, PMID 22197883
- ATCAD4 (AT3G19450), GroES-like zinc-binding alcohol dehydrogenase family protein: direct, Zhong et al. 2012, PMID 22197883
- CCoAOMT1 (AT4G34050), S-adenosyl-L-methionine-dependent methyltransferases superfamily protein: direct, Zhong et al. 2012, PMID 22197883
- IRX14-L (AT5G67230), Nucleotide-diphospho-sugar transferases superfamily protein: direct, Zhong et al. 2012, PMID 22197883
- KNAT7 (AT1G62990), homeobox knotted-like protein: direct, Zhong et al. 2012, PMID 22197883
- MYB32 (AT4G34990), myb domain protein 32: direct, Zhong et al. 2012, PMID 22197883
- MYB4 (AT4G38620), myb domain protein 4: direct, Zhong et al. 2012, PMID 22197883
- MYB52 (AT1G17950), myb domain protein 52: direct, Zhong et al. 2012, PMID 22197883
- MYB54 (AT1G73410), myb domain protein 54: direct, Zhong et al. 2012, PMID 22197883
- MYB58 (AT1G16490), myb domain protein 58: direct, Zhong et al. 2012, PMID 22197883
- MYB6 (AT4G09460), myb domain protein 6: direct, Zhong et al. 2012, PMID 22197883
- MYB63 (AT1G79180), myb domain protein 63: direct, Zhong et al. 2012, PMID 22197883
- MYB7 (AT2G16720), myb domain protein 7: direct, Zhong et al. 2012, PMID 22197883
- PAL1 (AT2G37040), PHE ammonia lyase 1: direct, Zhong et al. 2012, PMID 22197883
- PAL4 (AT3G10340), phenylalanine ammonia-lyase 4: direct, Zhong et al. 2012, PMID 22197883
- ROP1 (AT3G51300), RHO-related protein from plants 1: direct, Zhong et al. 2012, PMID 22197883
- ROP2 (AT1G20090), RHO-related protein from plants 2: direct, Zhong et al. 2012, PMID 22197883
- ARAC5 (AT1G75840), RAC-like GTP binding protein 5: direct, Zhong et al. 2012, PMID 22197883
- UXS3 (AT5G59290), UDP-glucuronic acid decarboxylase 3: direct, Zhong et al. 2012, PMID 22197883
- BEL10 (AT1G19700), BEL1-like homeodomain 10: direct, Zhong et al. 2012, PMID 22197883
- bZIP6 (AT2G22850), basic leucine-zipper 6: direct, Zhong et al. 2012, PMID 22197883
- TRY (AT5G53200), Homeodomain-like superfamily protein: direct, Zhong et al. 2012, PMID 22197883
- IAA28 (AT5G25890), indole-3-acetic acid inducible 28: direct, Zhong et al. 2012, PMID 22197883
- BLH6 (AT4G34610), BEL1-like homeodomain 6: direct, Zhong et al. 2012, PMID 22197883
- BLH3 (AT1G75410), BEL1-like homeodomain 3: direct, Zhong et al. 2012, PMID 22197883
- BLH2 (AT4G36870), BEL1-like homeodomain 2: direct, Zhong et al. 2012, PMID 22197883

Targets with no stated sign (4):
- 4CL1 (AT1G51680), 4-coumarate:CoA ligase 1: direct, Taylor-Teeples et al. 2014, PMID 25533953
- C4H (AT2G30490), cinnamate-4-hydroxylase: direct, Taylor-Teeples et al. 2014, PMID 25533953
- IRX1 (AT4G18780), cellulose synthase family protein: direct, Taylor-Teeples et al. 2014, PMID 25533953
- HCT (AT5G48930), hydroxycinnamoyl-CoA shikimate/quinate hydroxycinnamoyl transferase: direct, Taylor-Teeples et al. 2014, PMID 25533953
